Leukotriene D4
organism not stated, Comparative Toxicogenomics Database, MeSH D017998

Interactions in context:
- Leukotriene D4 binds to and results in increased activity of CYSLTR1 protein (PMID 15888248)
- Leukotriene D4 binds to and results in increased activity of CYSLTR2 protein (PMID 15888248)
